Reaction: dihydroxyacetone + 1,4-dihydroxy-6-naphthoate = cyclic dehypoxanthinylfutalosinate
Mass and charge balanced.
Compounds:
- dihydroxyacetone (MNXM460; chebi:16016), C3H6O3, charge 0, SMILES O=C(CO)CO
- 1,4-dihydroxy-6-naphthoate (MNXM6586; chebi:64254), C11H7O4, charge -1, SMILES O=C([O-])C1=CC2=C(O)C=CC(O)=C2C=C1
- cyclic dehypoxanthinylfutalosinate (MNXM7216; chebi:64270), C14H13O7, charge -1, SMILES O=C([O-])C1=CC=C2C(=C1)C(=O)CC[C@@]21OC(O)[C@H](O)[C@@H]1O

The same reaction in each source database:
- KEGG: Cyclic dehypoxanthine futalosine <=> 1,4-Dihydroxy-6-naphthoate + Glycerone
- MetaCyc: cyclic dehypoxanthine futalosine => 1,4-dihydroxy-6-naphthoate + dihydroxyacetone
- Rhea: cyclic dehypoxanthinylfutalosinate = 1,4-dihydroxy-6-naphthoate + dihydroxyacetone

Names: cyclic dehypoxanthine futalosine lyase (dihydroxyacetone-forming); 5,8-dihydroxy-2-naphthoate synthase
EC numbers: 4.1.99.29 (5,8-dihydroxy-2-naphthoate synthase); 4.1.99.M7
Source identifiers: KEGG R08589, MetaCyc RXN-10622, Rhea 33087
MetaNetX MNXR196152
